Reaction: H2O + Asp-Pro-Arg-7-Amino-4-methylcoumarin <-> Asp-Pro-Arg + 7-Amino-4-methylcoumarin (SABIO-RK)

Homo sapiens: Serine endopeptidases (EC 3.4.21).
  Asp-Pro-Arg-7-Amino-4-methylcoumarin + H2O => 7-Amino-4-methylcoumarin + Asp-Pro-Arg; rate law Michaelis-Menten; recombinant; pH 7.3, 37 °C; Km(Asp-Pro-Arg-7-Amino-4-methylcoumarin) 0.000335 ± 6e-05 M, kcat 0.195 s^-1, kcat/Km(Asp-Pro-Arg-7-Amino-4-methylcoumarin) 581.7 M^-1 s^-1, concentration(unknown compound) 1.2e-08 M, concentration(Asp-Pro-Arg-7-Amino-4-methylcoumarin) 6e-05 to 0.003 M